Reaction catalysed:
- a 5'-end adenosine-5'-diphospho-5'-2'-deoxyribonucleoside-DNA + H2O = a 5'-end 5'-phospho-2'-deoxyribonucleoside-DNA + AMP + 2 H(+)
- a 5'-end adenosine-5'-diphospho-5'-ribonucleoside-2'-deoxyribonucleotide-DNA + H2O = a 5'-end 5'-phospho-ribonucleoside-2'-deoxyribonucleotide-DNA + AMP + 2 H(+)
Rhea reactions: a 5'-end adenosine-5'-diphospho-5'-2'-deoxyribonucleoside-DNA + H2O = a 5'-end 5'-phospho-2'-deoxyribonucleoside-DNA + AMP + 2 H(+) (RHEA:52128); a 5'-end adenosine-5'-diphospho-5'-ribonucleoside-2'-deoxyribonucleotide-DNA + H2O = a 5'-end 5'-phospho-ribonucleoside-2'-deoxyribonucleotide-DNA + AMP + 2 H(+) (RHEA:52132)

Swiss-Prot proteins (15 in 15 organisms):
- Bos taurus (Bovine): APTX (Q7YRZ2)
- Canis lupus familiaris (Dog) (Canis familiaris): APTX (P61797)
- Ciona intestinalis (Transparent sea squirt) (Ascidia intestinalis): APTX (P61802)
- Danio rerio (Zebrafish) (Brachydanio rerio): aptx (P61799)
- Gallus gallus (Chicken): APTX (P61798)
- Homo sapiens (Human): APTX (Q7Z2E3)
- Macaca fascicularis (Crab-eating macaque) (Cynomolgus monkey): APTX (Q9BGQ0)
- Mus musculus (Mouse): Aptx (Q7TQC5)
- Rattus norvegicus (Rat): Aptx (Q8K4H4)
- Saccharomyces cerevisiae (strain ATCC 204508 / S288c) (Baker's yeast): HNT3 (Q08702)
- Schizosaccharomyces pombe (strain 972 / ATCC 24843) (Fission yeast): hnt3 (O74859)
- Sus scrofa (Pig): APTX (Q7YRZ1)
- Takifugu rubripes (Japanese pufferfish) (Fugu rubripes): aptx (P61800)
- Xenopus laevis (African clawed frog): aptx (Q7T287)
- Xenopus tropicalis (Western clawed frog) (Silurana tropicalis): aptx (P61801)

This is EC 3.6.1.71, adenosine-5'-diphospho-5'-[DNA] diphosphatase.
Other names: 5'-App5'-DNA adenylate hydrolase; aprataxin
Class: Hydrolases (EC 3.-.-.-) > Acting on acid anhydrides (EC 3.6.-.-) > In phosphorus-containing anhydrides (EC 3.6.1.-)
Comments:
- Aprataxin is a DNA-binding protein involved in different types of DNA break repair.
- The enzyme acts (among other activities) on abortive DNA ligation intermediates that contain an adenylate covalently linked to the 5'-phosphate DNA terminus.
- It also acts when the adenylate is covalently linked to the 5'-phosphate of a ribonucleotide linked to a DNA strand, which is the result of abortive ligase activty on products of EC 3.1.26.4, an enzyme that cleaves RNA-DNA hybrids on the 5' side of the ribonucleotide found in the 5'-RNA-DNA-3' junction.
- Aprataxin binds the adenylate group to a histidine residue within the active site, followed by its hydrolysis from the nucleic acid and eventual release, leaving a 5'-phosphate terminus that can be efficiently rejoined.
- The enzyme also possesses the activities of EC 3.6.1.70 and EC 3.6.1.72.
- Formerly EC 3.1.11.7.
